Etodolac
Mus musculus, Comparative Toxicogenomics Database, MeSH D017308

Etodolac results in decreased expression of mRNA:
- Mmp9, Ptgs2 (PMID 16391837)

Etodolac results in decreased activity of protein:
- Ptgs2 (PMID 18262365)

Etodolac results in increased degradation of protein:
- Rxra (PMID 15699354)

Interactions in context:
- Etodolac binds to and results in decreased activity of RXRA protein (PMID 15699354)

Effects on cell and tissue processes:
- Etodolac inhibits the reaction [Freund's Adjuvant results in increased behavioral response to pain], in Spinal Cord (PMID 18262365)
